Caption: Anatomical features of the taste-aversion or preference pathways. The Sensory pathway for taste is at the left of the figure, with cranial nerves for taste (CrN VII, IX, and X) coming in to the brainstem at the level of the nucleus tractus solitarius (NTS). The NTS projects to the parabrachial nucleus (PBN) and then to the taste relay in the thalamus (VPMpc) and finally to the insular cortex (IC). The area postrema (AP) is a circumventricular organ (CVO) allowing molecules in the blood to enter the brainstem at the level of the NTS. Other elements of the figure, for Integration with the learned aspects of the responses, are the same as in
Paper: The Brain’s Response to an Essential Amino Acid-Deficient Diet and the Circuitous Route to a Better Meal. Dorothy W. Gietzen, et al. Mol Neurobiol. ;46(2):332-348. PMC3469761, F5
Pathway figure: Anatomical features of the taste-aversion or preference pathways
